androgen-dependent TFPI-regulating protein
KEGG ortholog K29010
Symbol: ADTRP, AIG1L

Pathways:
* Complement and coagulation cascades (map04610)

Functional classification:
* KEGG Orthology (KO) > Brite Hierarchies > Protein families: signaling and cellular processes > Transporters
* Transporters > Other transporters > Others

Genes in model organisms:
* Homo sapiens (human): ADTRP
* Mus musculus (house mouse): Adtrp
* Drosophila melanogaster (fruit fly): CG11601, CG3625, CG6149
* Caenorhabditis elegans (nematode): C37E2.2, C37E2.3, cTel55X.1
* Rattus norvegicus (rat): Adtrp
* Danio rerio (zebrafish): LOC100537455, adtrp1

Cross-references:
* TC: 9.B.203.1

References:
* Parsons WH et al. AIG1 and ADTRP are atypical integral membrane hydrolases that degrade bioactive FAHFAs. Nat Chem Biol 12:367-372 (2016) doi:10.1038/nchembio.2051
* Luo C et al. ADTRP regulates TFPI expression via transcription factor POU1F1 involved in coronary artery disease. Gene 753:144805 (2020) doi:10.1016/j.gene.2020.144805
